# Carbonyl reductase [NADPH] 1 (gene CBR1, UniProt P16152, HMDBP00075, locus 21q22.13); also called 15-hydroxyprostaglandin dehydrogenase [NADP+], NADPH-dependent carbonyl reductase 1, Prostaglandin 9-ketoreductase, Prostaglandin-E(2) 9-reductase, 15-hydroxyprostaglandin dehydrogenase [NADP(+)]

Organism: Homo sapiens
Type: enzyme
EC: 1.1.1.184, 1.1.1.196, 1.1.1.197, 1.1.1.71, 1.1.1.189
Location: Cytoplasm
General function: Involved in oxidoreductase activity
Specific function: NADPH-dependent reductase with broad substrate specificity. Catalyzes the reduction of a wide variety of carbonyl compounds including quinones, prostaglandins, menadione, plus various xenobiotics. Catalyzes the reduction of the antitumor anthracyclines doxorubicin and daunorubicin to the cardiotoxic compounds doxorubicinol and daunorubicinol. Can convert prostaglandin E2 to prostaglandin F2-alpha. Can bind glutathione, which explains its higher affinity for glutathione-conjugated substrates. Catalyzes the reduction of S-nitrosoglutathione.
Domains: adh_short (PF00106)

## Reactions
2-benzylheptanal = 2-benzylheptan-1-ol (predicted data)
2-Methyl-3-phenylpropanal = 2-methyl-3-phenylpropan-1-ol (predicted data)
3-(2-hydroxyphenyl)prop-2-enal = 2-(3-hydroxyprop-1-en-1-yl)phenol (predicted data)
2-benzyloctanal = 2-benzyloctan-1-ol (predicted data)
3-Phenylpropanal = 3-Phenyl-1-propanol (predicted data)
R-CHOH-R'+NADP = R-CO-R'+NADPH (experimental data)
(5Z,13E)-(15S)-9-alpha,11-alpha,15-trihydroxyprosta-5,13-dienoate + NADP = (5Z,13E)-(15S)-11-alpha,15-dihydroxy-9-oxoprosta-5,13-dienoate + NADPH (experimental data)
(13E)-(15S)-11-alpha,15-dihydroxy-9-oxoprost-13-enoate + NADP = (13E)-11-alpha-hydroxy-9,15-dioxoprost-13-enoate + NADPH (experimental data)
reaction R02581 (experimental data)
4-(Methylnitrosamino)-1-(3-pyridyl)-1-butanone + NADPH+Hydrogen Ion = 4-(Methylnitrosamino)-1-(3-pyridyl)-1-butanol + NADP (experimental data; R09420)
3-(4-methoxyphenyl)prop-2-enal = 3-(4-methoxyphenyl)prop-2-en-1-ol (predicted data)
3-(4-methoxyphenyl)propanal = 3-(4-methoxyphenyl)propan-1-ol (predicted data)
3-Methyl-2-butenal = Prenol (predicted data)
3-(4,7-dimethoxy-2H-1,3-benzodioxol-5-yl)prop-2-enal = 3-(4,7-dimethoxy-2H-1,3-benzodioxol-5-yl)prop-2-en-1-ol (predicted data)
Mollicellin C = 7,14-dihydroxy-15-(hydroxymethyl)-6-methoxy-4,12-dimethyl-5-(3-methylbut-2-enoyl)-2,9-dioxatricyclo[9.4.0.0³,⁸]pentadeca-1(11),3(8),4,6,12,14-hexaen-10-one (predicted data)
Mollicellin E = 13-chloro-7,14-dihydroxy-15-(hydroxymethyl)-6-methoxy-4,12-dimethyl-5-(3-methylbut-2-enoyl)-2,9-dioxatricyclo[9.4.0.0³,⁸]pentadeca-1(11),3(8),4,6,12,14-hexaen-10-one (predicted data)
Mollicellin H = 5,14-dihydroxy-15-(hydroxymethyl)-7,12-dimethyl-6-(3-methylbut-2-en-1-yl)-2,9-dioxatricyclo[9.4.0.0³,⁸]pentadeca-1(11),3(8),4,6,12,14-hexaen-10-one (predicted data)
3-Aminopropionaldehyde = 3-aminopropan-1-ol (predicted data)
2-(methylamino)acetaldehyde = 2-(methylamino)ethan-1-ol (predicted data)
2-{4-[(1E)-1,2-diphenylbut-1-en-1-yl]phenoxy}acetaldehyde = 2-{4-[(1E)-1,2-diphenylbut-1-en-1-yl]phenoxy}ethan-1-ol (predicted data)
2-(dimethylamino)acetaldehyde = Dimethylethanolamine (predicted data)
Allysine = 2-amino-6-hydroxyhexanoic acid (predicted data)
2-Methylpropanal = Isobutanol (predicted data)
Propanal = Propyl alcohol (predicted data)
1-Oxo-1H-2-benzopyran-3-carboxaldehyde = 3-(hydroxymethyl)-1H-isochromen-1-one (predicted data)
3-(6,7-dimethoxy-2H-1,3-benzodioxol-5-yl)prop-2-enal = 3-(6,7-dimethoxy-2H-1,3-benzodioxol-5-yl)prop-2-en-1-ol (predicted data)
Citrusal = 8-(3-hydroxy-2,2-dimethylpropyl)-7-methoxy-2H-chromen-2-one (predicted data)

## Associated metabolites
NADP; NADPH; Prostaglandin F2a; Prostaglandin E2; (13E)-11a-Hydroxy-9,15-dioxoprost-13-enoic acid; Prostaglandin E1; Acetohexamide (PMID 15635190, 9208371, 8070312); Haloperidol (PMID 19515014); Lubiprostone (PMID 19236188, 18686757); Hydrogen Ion; 4-(Methylnitrosamino)-1-(3-pyridyl)-1-butanone; 4-(Methylnitrosamino)-1-(3-pyridyl)-1-butanol; 1-Oxo-1H-2-benzopyran-3-carboxaldehyde; Citrusal; 3-Phenylpropanal; 3-Methyl-2-butenal; Mollicellin C; Mollicellin E; Mollicellin H; 3-Aminopropionaldehyde; Allysine; 2-Methylpropanal; Propanal; 13-Dihydrodaunorubicin

## Pathways
Acetaminophen  Action Pathway (SMP00710); Acetylsalicylic Acid Action Pathway (SMP00083); Antipyrine Action Pathway (SMP00692); Antrafenine Action Pathway (SMP00693); Arachidonic Acid Metabolism (SMP00075); Arachidonic acid metabolism (map00590); Bromfenac Action Pathway (SMP00102); Carprofen Action Pathway (SMP00694); Celecoxib Action Pathway (SMP00096); Chemical carcinogenesis - DNA adducts (map05204); Diclofenac Action Pathway (SMP00093); Diflunisal Action Pathway (SMP00289); Dopa-responsive dystonia (SMP00486); Doxorubicin Metabolism Pathway (SMP00650); Etodolac Action Pathway (SMP00084); Etoricoxib Action Pathway (SMP00695); Fenoprofen Action Pathway (SMP00696); Flurbiprofen Action Pathway (SMP00697); Hyperphenylalaniemia due to guanosine triphosphate cyclohydrolase deficiency (SMP00487); Hyperphenylalaninemia due to 6-pyruvoyltetrahydropterin synthase deficiency (ptps) (SMP00488); Hyperphenylalaninemia due to dhpr-deficiency (SMP00489); Ibuprofen Action Pathway (SMP00086); Indomethacin Action Pathway (SMP00104); Ketoprofen Action Pathway (SMP00085); Ketorolac Action Pathway (SMP00098); Leukotriene C4 Synthesis Deficiency (SMP00353); Lornoxicam Action Pathway (SMP00700); Lumiracoxib Action Pathway (SMP00699); Magnesium salicylate Action Pathway (SMP00698); Mefenamic Acid Action Pathway (SMP00109); Meloxicam Action Pathway (SMP00106); Metabolism of xenobiotics by cytochrome P450 (map00980); Nabumetone Action Pathway (SMP00114); Naproxen Action Pathway (SMP00120); Nepafenac Action Pathway (SMP00702); Oxaprozin Action Pathway (SMP00113); Phenylbutazone Action Pathway (SMP00701); Piroxicam Action Pathway (SMP00077); Pterine Biosynthesis (SMP00005); Rofecoxib Action Pathway (SMP00087); Salicylate-sodium Action Pathway (SMP00708); Salicylic Acid Action Pathway (SMP00709); Salsalate Action Pathway (SMP00707); Segawa syndrome (SMP00490); Sepiapterin reductase deficiency (SMP00491); Sulindac Action Pathway (SMP00094); Suprofen Action Pathway (SMP00101); Tenoxicam Action Pathway (SMP00706); Tiaprofenic Acid Action Pathway (SMP00705); Tolmetin Action Pathway (SMP00704); Trisalicylate-choline Action Pathway (SMP00703); Valdecoxib Action Pathway (SMP00116)

## Gene Ontology
Biological process: vitamin K metabolic process; drug metabolic process
Cellular component: cytoplasm
Function: catalytic activity; binding; oxidoreductase activity
Molecular function: nucleotide binding; prostaglandin-E2 9-reductase activity; carbonyl reductase (NADPH) activity; 15-hydroxyprostaglandin dehydrogenase (NADP+) activity; oxidoreductase activity, acting on NADH or NADPH, quinone or similar compound as acceptor
Process: oxidation reduction; metabolic process

## References
PMID 14702039, PMID 15489334, PMID 18083107, PMID 3141401, PMID 2182121, PMID 1921984, PMID 9740676, PMID 10830953, PMID 8421682, PMID 18449627, PMID 15799708, PMID 17912391, PMID 18826943, PMID 17344335